MNXR204725: reaction in the MetaNetX namespace

Reaction: (9Z,12Z,15Z,18Z)-tetracosatetraenoyl-CoA (MNXM1104014) + diphosphate (MNXM11) + AMP (MNXM728294) = tetracosatetraenoic acid n-6 (MNXM1560768) + ATP (MNXM3) + CoA (MNXM727276)
Mass and charge balanced.

The same reaction in each source database:
- VMH FACOAL244_1: ATP + Coenzyme A + tetracosatetraenoic acid n-6 => AMP + Diphosphate + tetracosatetraenoyl coenzyme A
- VMH HMR_2999: ATP + Coenzyme A + tetracosatetraenoic acid n-6 => AMP + Diphosphate + tetracosatetraenoyl coenzyme A
